Cadmium Chloride
Danio rerio, Comparative Toxicogenomics Database, MeSH D019256

Cadmium Chloride results in increased expression of mRNA:
- abat, agt, anxa1b, apoeb, arg2, arrdc2, atf3, c7b, cebpb, cfb, cldn7b, cyp2k6, dnajb1b, higd1a, homeza, hsd11b2, hsp70l, irf1b, ldhbb, mknk2b, mmp13a.1, mmp9, mpp1, oaz2b, pck1, pfkfb4b, prdx1, ptp4a3a, slc16a9a, slc25a25a, slc43a2b, socs3a, socs3b, sqor, sqstm1, ube2d2, ucp1, ucp2 (PMID 17961207)
- aifm4, anxa1a, capn2b, capns1b, ccn1, col10a1a, creg2, cryba1b, ecrg4a, evplb, foxq1b, fthl28, fthl29, fthl31, hoxc13a, HSP70, klf11a, klf11b, krt1-19e, rab18b, rabgap1l2, smtlb (PMID 28806688)
- acss2, dnajc1, fbxo30a, fstl1b, gadd45aa, lbr, lft1, mapkapk2a, msh6, mtmr6, pold1, prmt3, rad52, rem1, shcbp1, tnpo2a, znf207b (PMID 23644582)
- baxa, mt-co1, cygb1, gadd45ba, hsp70.3, jun, mt, pcxb, rad51, sod1, sod2, tap2a (PMID 16799861)
- blvrb, hamp, hmox1a, hmox1b, hmox2b, hpxa, slc40a1 (PMID 27671773)
- krt8, mpi, ndufs1, rpsa, tuba1b, uqcrfs1 (PMID 22767353)
- egf, egfra, fosab, igf1, myca (PMID 25456234)
- acaca, gck, hk1, pparg (PMID 36642268)
- cxcl8a, lyz, mpx, tnfa (PMID 29902668)
- ccn2a, clu, spp1 (PMID 33722575)
- gclc, hmox1a (PMID 23174481)
- abcb4 (PMID 26387481)
- abcc5 (PMID 20869459)
- gsr (PMID 22941245)
- igfbp5a (PMID 29803886)
- mpz (PMID 27080906)
- mt2 (PMID 15245916)

Cadmium Chloride results in decreased expression of mRNA:
- ahsgb, amy2a, cd99l2, cdk1, cenpf, col2a1a, cyp2r1, ela2, gch2, gins2, gnat2, guk1b, he1.2, kpna2, krt4, mcm3, pcna, pvalb5, pvalb8, rbbp4, rbfox1l, rrm2, stmn1a (PMID 17961207)
- atp5f1c, chaf1b, crestin, cul3a, eif5, gamt, hdac1, hdac8, paics, pfdn6, picalma, psmb1, rgs7a, rpl10a, sparc, srsf5a, tdg.1, tpd52l2b, tuba8l4, usp2a (PMID 23644582)
- agxtb, cldn10l2, hspa12a.3, mapk11, nkx2.2a, cimap1b, or90j1, pole, s100a11, trpv6, znf366 (PMID 28806688)
- ghrb, igf2a, igfbp1b, igfbp5b, igfbp6a, igfbp6b (PMID 29803886)
- bcl2a, rad51, tp53 (PMID 25456234)
- cat, gstp1.2, sod1 (PMID 22941245)
- cdh17 (PMID 33722575)
- fabp6 (PMID 36642268)
- ndrg3a (PMID 22767353)
- ompb (PMID 23174481)
- rag1 (PMID 18214934)

Cadmium Chloride results in increased expression of protein:
- actb1, adkb, atp1a3a, ca7, cyp19a1a, dlx6a, eef2b, ek1, ephb3a, esr2b, hsp70.3, hsp90ab1, msx3, pdia3, sars1, snrpe, u2af1, uqcrc1, vtg1, znf384a (PMID 22941245)
- mt, mt2 (PMID 16799861)
- rpsa, uqcrfs1 (PMID 22767353)

Cadmium Chloride results in decreased expression of protein:
- actb2, aldh1a2, anxa1a, cebpb, cers4a, cs, ddx39aa, ddx39b, gli1, hebp2, homer3b, idh1, ikzf1, rab14, sp5a, tyr, umps, vtg7 (PMID 22941245)
- gfap (PMID 27080906)
- tcra-v54 (PMID 22767353)

Cadmium Chloride affects the expression of mRNA:
- igf1rb, jun (PMID 25456234)
- hmox2a (PMID 27671773)

Cadmium Chloride results in increased activity of protein:
- cat, gsr (PMID 22941245)

Cadmium Chloride results in increased methylation of promoter:
- ddx4 (PMID 26712470)

Cadmium Chloride results in decreased activity of protein:
- msh6 (PMID 26130599)

Interactions in context:
- ABCB7 protein results in decreased susceptibility to Cadmium Chloride (PMID 27734548)
- ABCC5 protein affects the susceptibility to Cadmium Chloride (PMID 20869459)
- [Cadmium Chloride co-treated with acetamiprid] results in increased expression of ACACA mRNA (PMID 36642268)
- [Cadmium Chloride co-treated with acetamiprid] results in increased expression of ACOX3 mRNA (PMID 36642268)
- [Methyl Parathion co-treated with Cadmium Chloride] results in increased expression of ALDH9A1A.1 protein (PMID 22767353)
- [Methyl Parathion co-treated with Cadmium Chloride] results in increased expression of ATP5F1A mRNA (PMID 22767353)
- [Methyl Parathion co-treated with Cadmium Chloride] results in increased expression of ATP5F1A protein (PMID 22767353)
- [Cadmium Chloride results in increased abundance of Cadmium] which results in decreased expression of BCL2 mRNA (PMID 34968615)
- [[Polystyrenes results in increased abundance of Microplastics] co-treated with [Cadmium Chloride results in increased abundance of Cadmium]] results in decreased expression of BCL2 mRNA (PMID 34968615)
- NFE2L2A protein promotes the reaction [Cadmium Chloride results in increased expression of BLVRB mRNA] (PMID 27671773)
- [[Polystyrenes results in increased abundance of Microplastics] co-treated with [Cadmium Chloride results in increased abundance of Cadmium]] results in increased activity of CASP3A protein (PMID 34968615)
- [[Polystyrenes results in increased abundance of Microplastics] co-treated with [Cadmium Chloride results in increased abundance of Cadmium]] results in increased activity of CASP8 protein (PMID 34968615)
- [[Polystyrenes results in increased abundance of Microplastics] co-treated with [Cadmium Chloride results in increased abundance of Cadmium]] results in increased expression of CASP8 mRNA (PMID 34968615)
- [Cadmium Chloride results in increased abundance of Cadmium] which results in increased expression of CASP9 mRNA (PMID 34968615)
- [[Polystyrenes results in increased abundance of Microplastics] co-treated with [Cadmium Chloride results in increased abundance of Cadmium]] results in increased activity of CASP9 protein (PMID 34968615)
- [[Polystyrenes results in increased abundance of Microplastics] co-treated with [Cadmium Chloride results in increased abundance of Cadmium]] results in increased expression of CASP9 mRNA (PMID 34968615)
- [[Polystyrenes results in increased abundance of Microplastics] co-treated with [Cadmium Chloride results in increased abundance of Cadmium]] results in decreased activity of CAT protein (PMID 34968615)
- Cadmium Chloride promotes the reaction [acetamiprid results in increased expression of CPT1 mRNA] (PMID 36642268)
- Cadmium Chloride inhibits the reaction [Estradiol results in increased expression of CYP19A1B mRNA] (PMID 26857037)
- Cadmium Chloride inhibits the reaction [Estradiol results in increased expression of CYP19A1B protein] (PMID 26857037)
- zinc chloride inhibits the reaction [Cadmium Chloride inhibits the reaction [Estradiol results in increased expression of CYP19A1B protein]] (PMID 26857037)
- Cadmium Chloride inhibits the reaction [Estradiol results in increased expression of ESR1 mRNA] (PMID 26857037)
- Cadmium Chloride inhibits the reaction [Estradiol results in increased expression of ESR2A mRNA] (PMID 26857037)
- Cadmium Chloride inhibits the reaction [Estradiol results in increased expression of ESR2B mRNA] (PMID 26857037)
- [acetamiprid co-treated with Cadmium Chloride] results in decreased expression of FABP6 mRNA (PMID 36642268)
- [Cadmium Chloride co-treated with acetamiprid] results in increased expression of FASN mRNA (PMID 36642268)
- [Cadmium Chloride co-treated with acetamiprid] results in increased expression of GCK mRNA (PMID 36642268)
- NFE2L2A mutant form inhibits the reaction [Cadmium Chloride results in increased expression of GCLC mRNA] (PMID 23174481)
- sulforaphane promotes the reaction [Cadmium Chloride results in increased expression of GCLC mRNA] (PMID 23174481)
- [[Polystyrenes results in increased abundance of Microplastics] co-treated with [Cadmium Chloride results in increased abundance of Cadmium]] results in decreased expression of GHRA mRNA (PMID 34968615)
- [Cadmium Chloride co-treated with acetamiprid] results in increased expression of HK1 mRNA (PMID 36642268)
- NFE2L2A mutant form inhibits the reaction [Cadmium Chloride results in increased expression of HMOX1 mRNA] (PMID 23174481)
- sulforaphane promotes the reaction [Cadmium Chloride results in increased expression of HMOX1 mRNA] (PMID 23174481)
- NFE2L2A protein promotes the reaction [Cadmium Chloride results in increased expression of HMOX1A mRNA] (PMID 27671773)
- NFE2L2A protein promotes the reaction [Cadmium Chloride results in increased expression of HMOX1B mRNA] (PMID 27671773)
- [Cadmium Chloride results in increased abundance of Cadmium] which results in increased expression of HSP70 mRNA (PMID 34968615)
- [[Polystyrenes results in increased abundance of Microplastics] co-treated with [Cadmium Chloride results in increased abundance of Cadmium]] results in increased expression of HSP70 mRNA (PMID 34968615)
- [Cadmium Chloride results in increased abundance of Cadmium] which results in increased expression of HSP70.1 mRNA (PMID 27784643)
- [Cadmium Chloride results in increased abundance of Cadmium] which results in decreased expression of HSP70L mRNA (PMID 27784643)
- [[Polystyrenes results in increased abundance of Microplastics] co-treated with [Cadmium Chloride results in increased abundance of Cadmium]] results in decreased expression of IGF1 mRNA (PMID 34968615)
- [Cadmium Chloride results in increased abundance of Cadmium] which results in decreased expression of IGF1RA mRNA (PMID 34968615)
- [[Polystyrenes results in increased abundance of Microplastics] co-treated with [Cadmium Chloride results in increased abundance of Cadmium]] results in decreased expression of IGF1RA mRNA (PMID 34968615)
- [[Polystyrenes results in increased abundance of Microplastics] co-treated with [Cadmium Chloride results in increased abundance of Cadmium]] results in decreased expression of IGF1RB mRNA (PMID 34968615)
- [[Polystyrenes results in increased abundance of Microplastics] co-treated with [Cadmium Chloride results in increased abundance of Cadmium]] results in increased expression of IGFBP1A mRNA (PMID 34968615)
- [Cadmium Chloride results in increased abundance of Cadmium] which results in decreased expression of IGFBP2B mRNA (PMID 34968615)
- [[Polystyrenes results in increased abundance of Microplastics] co-treated with [Cadmium Chloride results in increased abundance of Cadmium]] results in decreased expression of IGFBP2B mRNA (PMID 34968615)
- [[Polystyrenes results in increased abundance of Microplastics] co-treated with [Cadmium Chloride results in increased abundance of Cadmium]] results in decreased expression of IGFBP5A mRNA (PMID 34968615)
- [[Polystyrenes results in increased abundance of Microplastics] co-treated with [Cadmium Chloride results in increased abundance of Cadmium]] results in decreased expression of IGFBP6A mRNA (PMID 34968615)
- [Cadmium Chloride results in increased abundance of Cadmium] which results in decreased expression of IGFBP6B mRNA (PMID 34968615)
- [[Polystyrenes results in increased abundance of Microplastics] co-treated with [Cadmium Chloride results in increased abundance of Cadmium]] results in decreased expression of IGFBP6B mRNA (PMID 34968615)
- [[Polystyrenes results in increased abundance of Microplastics] co-treated with [Cadmium Chloride results in increased abundance of Cadmium]] results in increased expression of KEAP1B mRNA (PMID 34968615)
- [Methyl Parathion co-treated with Cadmium Chloride] results in increased expression of KRT8 mRNA (PMID 22767353)
- [Methyl Parathion co-treated with Cadmium Chloride] results in increased expression of KRT8 protein (PMID 22767353)
- [Methyl Parathion co-treated with Cadmium Chloride] results in increased expression of MPI mRNA (PMID 22767353)
- [Methyl Parathion co-treated with Cadmium Chloride] results in increased expression of MPI protein (PMID 22767353)
- Acetylcysteine inhibits the reaction [Cadmium Chloride results in increased expression of MT2 mRNA] (PMID 22941245)
- [Cadmium Chloride results in increased abundance of Cadmium] which results in increased expression of MT2 mRNA (PMID 34968615)
- [[Polystyrenes results in increased abundance of Microplastics] co-treated with [Cadmium Chloride results in increased abundance of Cadmium]] results in increased expression of MT2 mRNA (PMID 34968615)
- [Methyl Parathion co-treated with Cadmium Chloride] results in increased expression of NDRG3 protein (PMID 22767353)
- [Methyl Parathion co-treated with Cadmium Chloride] results in increased expression of NDRG3A mRNA (PMID 22767353)
- NFE2L2A mutant form inhibits the reaction [Cadmium Chloride results in increased expression of PRDX1 mRNA] (PMID 23174481)
- NFE2L2A mutant form promotes the reaction [Cadmium Chloride results in decreased expression of OMPB mRNA] (PMID 23174481)
- [[Polystyrenes results in increased abundance of Microplastics] co-treated with [Cadmium Chloride results in increased abundance of Cadmium]] results in increased expression of NFE2L2A mRNA (PMID 34968615)
- [Cadmium Chloride results in increased abundance of Cadmium] which results in decreased expression of OR62B3 mRNA (PMID 27784643)
- [Cadmium Chloride results in increased abundance of Cadmium] which results in decreased expression of OR70A11 mRNA (PMID 27784643)
- [Cadmium Chloride co-treated with sodium arsenite co-treated with Vanadium co-treated with lead chloride] results in increased expression of PAX2A mRNA (PMID 32818823)
- [Cadmium Chloride co-treated with Vanadium co-treated with lead chloride] results in increased expression of PAX2A mRNA (PMID 32818823)
- [Glyphosate co-treated with Cadmium Chloride co-treated with sodium arsenite co-treated with Vanadium co-treated with lead chloride] results in increased expression of PAX2A mRNA (PMID 32818823)
- [Glyphosate co-treated with Cadmium Chloride] results in increased expression of PAX2A mRNA (PMID 32818823)
- [Cadmium Chloride co-treated with acetamiprid] results in decreased expression of PCK1 mRNA (PMID 36642268)
- [Cadmium Chloride results in increased abundance of Cadmium] which results in increased expression of PER2 mRNA (PMID 27784643)
- [Cadmium Chloride co-treated with acetamiprid] results in decreased expression of PPARAB mRNA (PMID 36642268)
- sulforaphane promotes the reaction [Cadmium Chloride results in increased expression of PRDX1 mRNA] (PMID 23174481)
- [Cadmium Chloride results in increased abundance of Cadmium] which results in decreased expression of S100A11 mRNA (PMID 27784643)
- Cadmium Chloride affects the reaction [sulforaphane results in increased expression of S100Z mRNA] (PMID 23174481)
- [Methyl Parathion co-treated with Cadmium Chloride] results in increased expression of SLMAPB protein (PMID 22767353)
- Acetylcysteine inhibits the reaction [Cadmium Chloride results in decreased expression of SOD1 mRNA] (PMID 22941245)
- [[Polystyrenes results in increased abundance of Microplastics] co-treated with [Cadmium Chloride results in increased abundance of Cadmium]] results in increased expression of SOD1 mRNA (PMID 34968615)
- [[Polystyrenes results in increased abundance of Microplastics] co-treated with [Cadmium Chloride results in increased abundance of Cadmium]] results in decreased activity of SOD2 protein (PMID 34968615)
- [Methyl Parathion co-treated with Cadmium Chloride] results in decreased expression of TCRA-V54 mRNA (PMID 22767353)
- [Methyl Parathion co-treated with Cadmium Chloride] results in decreased expression of TCRA-V54 protein (PMID 22767353)
- [Cadmium Chloride results in increased abundance of Cadmium] which results in increased expression of TXN mRNA (PMID 31310794)
- [Methyl Parathion co-treated with Cadmium Chloride] results in increased expression of UQCRFS1 mRNA (PMID 22767353)

Effects on cell and tissue processes:
- [Cadmium Chloride co-treated with sodium arsenite co-treated with Vanadium co-treated with lead chloride] results in increased aerobic respiration, in Embryo, Nonmammalian, Mitochondria (PMID 32818823)
- [Cadmium Chloride co-treated with Vanadium co-treated with lead chloride] results in increased aerobic respiration, in Embryo, Nonmammalian, Mitochondria (PMID 32818823)
- Cadmium Chloride results in decreased aerobic respiration, in Embryo, Nonmammalian, Mitochondria (PMID 32818823)
- [Glyphosate co-treated with Cadmium Chloride co-treated with sodium arsenite] affects aerobic respiration, in Embryo, Nonmammalian, Mitochondria (PMID 32818823)
- [Glyphosate co-treated with Cadmium Chloride co-treated with sodium arsenite co-treated with Vanadium] results in decreased aerobic respiration, in Embryo, Nonmammalian, Mitochondria (PMID 32818823)
- [Cadmium Chloride results in increased abundance of Cadmium] promotes the reaction [[Polystyrenes results in increased abundance of Microplastics] which results in decreased antioxidant activity], in Embryo, Nonmammalian (PMID 34968615)
- Cadmium Chloride results in increased apoptotic DNA fragmentation, in Liver, Cell Line (PMID 22941245)
- Cadmium Chloride results in decreased apoptotic process, in Liver, Cell Line (PMID 25456234)
- [Cadmium Chloride results in increased abundance of Cadmium] which affects auditory behavior, in Embryo, Nonmammalian (PMID 37060951)
- [Calcium Chloride results in increased abundance of Calcium] inhibits the reaction [[Cadmium Chloride results in increased abundance of Cadmium] which affects auditory behavior], in Embryo, Nonmammalian (PMID 37060951)
- Cadmium Chloride results in increased cell population proliferation, in Liver, Cell Line (PMID 25456234)
- [acetamiprid co-treated with Cadmium Chloride] affects cellular amino acid homeostasis, in Embryo, Nonmammalian (PMID 36642268)
- [acetamiprid co-treated with Cadmium Chloride] results in decreased glucose homeostasis, in Embryo, Nonmammalian (PMID 36642268)
- Cadmium Chloride results in increased glutathione biosynthetic process, in Liver, Cell Line (PMID 22941245)
- Cadmium Chloride results in decreased glutathione transferase activity, in Liver, Cell Line (PMID 22941245)
- [acetamiprid co-treated with Cadmium Chloride] affects glycolipid metabolic process, in Embryo, Nonmammalian (PMID 36642268)
- Cadmium Chloride results in decreased hatching, in Embryo, Nonmammalian (PMID 26712470)
- [Cadmium Chloride results in increased abundance of Cadmium] which results in decreased hatching, in Embryo, Nonmammalian (PMID 37060951)
- [[Polystyrenes results in increased abundance of Microplastics] co-treated with [Cadmium Chloride results in increased abundance of Cadmium]] results in increased lipid oxidation, in Embryo, Nonmammalian (PMID 34968615)
- [acetamiprid co-treated with Cadmium Chloride] results in increased negative regulation of heart rate, in Heart (PMID 36642268)
- Cadmium Chloride results in increased negative regulation of heart rate, in Embryonic Structures, Heart (PMID 29803886)
- Cadmium Chloride results in increased negative regulation of multicellular organism growth, in Embryo, Nonmammalian (PMID 29803886)
- [acetamiprid co-treated with Cadmium Chloride] results in increased negative regulation of triglyceride biosynthetic process, in Embryo, Nonmammalian (PMID 36642268)
- Cadmium Chloride inhibits the reaction [Cysteine results in increased olfactory behavior], in Embryo, Nonmammalian (PMID 29890505)
- Cadmium Chloride inhibits the reaction [[Cysteine results in increased olfactory behavior] which results in increased response to odorant], in Embryo, Nonmammalian (PMID 29890505)
- Cadmium Chloride inhibits the reaction [Taurocholic Acid results in increased olfactory behavior], in Embryo, Nonmammalian (PMID 29890505)
- Cadmium Chloride inhibits the reaction [[Taurocholic Acid results in increased olfactory behavior] which results in increased response to odorant], in Embryo, Nonmammalian (PMID 29890505)
- Cadmium Chloride promotes the reaction [Zinc Sulfate inhibits the reaction [Taurocholic Acid results in increased olfactory behavior]], in Embryo, Nonmammalian (PMID 29890505)
- Cadmium Chloride promotes the reaction [Zinc Sulfate inhibits the reaction [[Taurocholic Acid results in increased olfactory behavior] which results in increased response to odorant]], in Embryo, Nonmammalian (PMID 29890505)
- Zinc Sulfate affects the reaction [Cadmium Chloride inhibits the reaction [Taurocholic Acid results in increased olfactory behavior]], in Embryo, Nonmammalian (PMID 29890505)
- Zinc Sulfate affects the reaction [Cadmium Chloride inhibits the reaction [[Taurocholic Acid results in increased olfactory behavior] which results in increased response to odorant]], in Embryo, Nonmammalian (PMID 29890505)
- 2-aminoethyl diphenylborinate promotes the reaction [[Cadmium Chloride results in increased abundance of Cadmium] which results in decreased otolith development], in Embryo, Nonmammalian, Saccule and Utricle (PMID 37060951)
- 3'-O-(4-benzoyl)benzoyladenosine 5'-triphosphate inhibits the reaction [[Cadmium Chloride results in increased abundance of Cadmium] which results in decreased otolith development], in Embryo, Nonmammalian, Saccule and Utricle (PMID 37060951)
- Acetylcysteine affects the reaction [[Cadmium Chloride results in increased abundance of Cadmium] which results in decreased otolith development], in Embryo, Nonmammalian, Saccule and Utricle (PMID 37060951)
- [Cadmium Chloride affects the abundance of Cadmium] which results in decreased otolith development, in Embryo, Nonmammalian, Saccule and Utricle (PMID 37060951)
- [Cadmium Chloride results in increased abundance of Cadmium] promotes the reaction [NF023 results in decreased otolith development], in Embryo, Nonmammalian, Saccule and Utricle (PMID 37060951)
- [Calcium Chloride results in increased abundance of Calcium] inhibits the reaction [[Cadmium Chloride results in increased abundance of Cadmium] which results in decreased otolith development], in Embryo, Nonmammalian, Saccule and Utricle (PMID 37060951)
- [Cadmium Chloride results in increased abundance of Cadmium] which results in increased positive regulation of apoptotic process, in Embryo, Nonmammalian, Vertebral Body (PMID 34968615)
- [[Polystyrenes results in increased abundance of Microplastics] co-treated with [Cadmium Chloride results in increased abundance of Cadmium]] results in increased positive regulation of apoptotic process, in Embryo, Nonmammalian, Esophagus, Vertebral Body (PMID 34968615)
- Cadmium Chloride results in increased positive regulation of leukocyte proliferation, in Neutrophils (PMID 29902668)
- [Cadmium Chloride results in increased abundance of Cadmium] promotes the reaction [[Polystyrenes results in increased abundance of Microplastics] which results in increased positive regulation of reactive oxygen species biosynthetic process], in Embryo, Nonmammalian (PMID 34968615)
- Cadmium Chloride results in decreased reactive oxygen species metabolic process, in Liver, Cell Line (PMID 22941245)
- [Cadmium Chloride results in increased abundance of Cadmium] which affects regulation of circadian rhythm, in Embryo, Nonmammalian (PMID 27784643)
- [[Cadmium Chloride results in increased abundance of Cadmium] which affects regulation of circadian rhythm] which affects the expression of BMAL1B mRNA, in Embryo, Nonmammalian (PMID 27784643)
- [[Cadmium Chloride results in increased abundance of Cadmium] which affects regulation of circadian rhythm] which affects the expression of CLOCKA mRNA, in Embryo, Nonmammalian (PMID 27784643)
- [Cadmium Chloride results in increased abundance of Cadmium] which affects startle response, in Embryo, Nonmammalian (PMID 37060951)
- Cadmium Chloride results in decreased superoxide dismutase activity, in Liver, Cell Line (PMID 22941245)
- [acetamiprid co-treated with Cadmium Chloride] affects swim bladder development, in Lung (PMID 36642268)
- [Cadmium Chloride results in increased abundance of Cadmium] which affects swimming behavior, in Embryo, Nonmammalian (PMID 37060951)
- [Calcium Chloride results in increased abundance of Calcium] inhibits the reaction [[Cadmium Chloride results in increased abundance of Cadmium] which affects swimming behavior], in Embryo, Nonmammalian (PMID 37060951)
- Cadmium Chloride affects taurine metabolic process, in Embryo, Nonmammalian (PMID 36642268)
